Pathway figure: SeNPs@CBT-induced DNA damage and mitochondrial dysfunction
Paper: pH-responsive selenium nanoplatform for targeted drug release and immune remodeling in microbiota-associated colorectal cancer. Haodi Ma, et al. J Nanobiotechnology. 2026;24(NA). PMC13069809, F9
Automatic matches of the figure's words to Homo sapiens gene names (unchecked): MDM2, CDC25A, ATM, ATR, CDC25C, CDC25B, CDK2

Caption: Schematic illustration of SeNPs@CBT-induced DNA damage and mitochondrial dysfunction. SeNPs@CBT trigger DNA damage, thereby activating the ATM/ATR–p53 signaling pathway, which inhibits the activity of Cdc25 and Cyclin–CDK complexes, leading to G2/M phase arrest. Meanwhile, SeNPs@CBT impair the mitochondrial electron transport chain and attenuate oxidative phosphorylation, collectively promoting cell death. (Red upward arrows indicate significant upregulation, and green downward arrows indicate significant downregulation.)
